Automatic matches of the figure's words to Homo sapiens gene names (unchecked): CKB, BDNF, HTT

Caption: Potential mechanisms underlying altered CCC expression and function in HD. (1) Impaired K + homeostasis in astrocytes leads to local increases in extracellular [K+. Since Cl– extrusion via KCC2 is driven by the K+ concentration gradient, small changes in extracellular K+ concentration (such as during sustained neuronal activity or neuronal excitability due increases in extracellular K+), can therefore (2) lead to reversal in the direction of ion transport to mitigate neuronal K+-mediated excitability. (3) Inflammatory-mediated upregulation of NKCC1 expression. NKCC1 transcripts are upregulated by the release of pro-inflammatory mediators released by activated microglia such as pro-inflammatory cytokine tumor necrosis factor alpha (TNF-alpha), which mediated by the nuclear factor kappa-light-chain-enhancer of activated B cells (NF-κB) pathway. (4) Glutamate-mediated excitotoxicity leads to calpain-mediated degradation of KCC2. Enhanced glutamate signaling leads to NMDA-mediated excitotoxic effects, resulting in increased Ca2+ influx. (5) Calcium-dependent protease, calpain, is well-studied in HD and is a strong negative regulator of KCC2 expression via cleavage of the C-terminal tail of KCC2 to reduce KCC2 expression. (6) Altered interaction between KCC2 and (m)Htt. Htt and KCC2 interaction is altered in either a gain-of-function or loss-of-function manner. The former would lead to greater/tighter binding of mHtt and KCC2 and as mHtt forms cellular aggregates, enhanced binding would result in reduced KCC2 from the surface membrane to reduce KCC2 activity. mHtt sequestering KCC2 may occur indirectly, via protein kinase C and casein kinase II substrate in neurons (PACSIN1). PACSIN1 is known to be sequestered in mHtt aggregates and also forms strong interactions with KCC2, pulling KCC2 from the membrane to restrict surface expression. Alternatively, Htt may play some role in stabilizing KCC2 in the membrane, a function that may be lost with mHTT protein. (7) Reduced KCC2 function due to decrease in Brain-type creatine kinase (CKB) activity. CKB is an important player in regenerating of ATP through the phosphocreatine-creatine kinase system. The downregulation of CKB is well described as mHtt suppresses the activity of the promoter of the CKB gene, lowering somatic CKB expression in HD mice and human patients. CKB is a strong positive modulator of KCC2 activity, therefore KCC2 and Cl– dysregulation could be a result of the progressive downregulation of CKB in HD. CKB may enhance KCC2 in two ways: (i) CKB regenerates ATP required to regenerate the K+ gradients that drive KCC2 Cl– extrusion (via Na+/K+ ATPase) and (ii) CKB is known to phosphorylate KCC2 through its capacity to autophosphorylate. (8) Reduced transcription of KCC2 via pathological entry of REST/NRSF into the nucleus. Normal Htt binds to REST/NRSF from binding and reducing transcripts containing DNA repressor element (RE1) also referred to as neuron-restrictive silencer element (NRSE) sequences, which is recognized by the transcriptional silencer RE-1 silencing transcription factor (REST), also known as neuronal restrictive silencing factor, (NRSF). Normal Htt promotes transcription of RE-1-containing transcripts by sequestering REST/NRSF in the cytoplasm. In contrast, mHtt allows entry of REST/NRSF into the nucleus, which may reduce KCC2 transcripts. (9) Altered BDNF-TrkB signaling leads to altered KCC2 activity. The regulatory effects of BDNF on KCC2 expression and function are dependent on activity and developmental stage. BDNF-TrkB signaling in immature neurons leads to the upregulation of KCC2 via ERK1/2 signaling, while in mature neurons BDNF-TrkB- mediated activation of the Ras/MAPK pathways leads to downregulation of KCC2. The underlying mechanism between BDNF-TrkB signaling on KCC2 expression in the context of HD remain unclear, however, it may be possible that there is a reversion to a neuronal immature state in order to “reboot” the system, leading to different regulatory effects of BDNF-TrkB on KCC2. Created with BioRender.com.
Paper: Striatal Chloride Dysregulation and Impaired GABAergic Signaling Due to Cation-Chloride Cotransporter Dysfunction in Huntington’s Disease. Melissa Serranilla, et al. Front Cell Neurosci. 2021;15:817013. PMC8795088, F5
Pathway figure: Striatal Chloride Dysregulation and Impaired GABAergic Signaling Due to Cation-Chloride Cotransporter Dysfunction in Huntington’s Disease
